Aflatoxin M1
Meleagris gallopavo, Comparative Toxicogenomics Database, MeSH D016607

Interactions in context:
- CYP1A5 protein results in increased chemical synthesis of Aflatoxin M1 (PMID 21616088)
- [CYP1A5 protein results in increased metabolism of Aflatoxin B1] which results in increased chemical synthesis of Aflatoxin M1 (PMID 20707407)
